Pathway figure: Dual-functional catalytic photothermal immunological agent for ferroptosis induction and cGAS-STING pathway activation: Enhancing tumor immunotherapy and generating robust immune memory
Paper: PMC13253198
Possible Homo sapiens genes, matched automatically to the figure's text: HPT, NPS, CGAS, IRF3, GPX4, TAM, LPO, HMGB1
